Organism: Bacillus subtilis 168
Source: SubtiWiki

Genes in order:
1. ypjP (BSU_21840): unknown
2. ypjQ (BSU_21830): unknown

Operon: ypjP to ypjQ operon
